Pathway: L-homocysteine biosynthesis
Organism: Rhodopseudomonas palustris (strain BisB5)

Class: Amino-acid biosynthesis

Sub-pathway: L-homocysteine from S-adenosyl-L-homocysteine
Step 1 of 1: Adenosylhomocysteinase, gene ahcY (RPD_1597), UniProt Q13AQ5, EC 3.13.2.1
  S-adenosyl-L-homocysteine + H2O = L-homocysteine + adenosine [RHEA:21708]
  Cofactors: NAD(+)
  Location: Cytoplasm
  Evidence for the pathway: by sequence model
